procyanidin
Mus musculus, Comparative Toxicogenomics Database, MeSH C017674

Interactions in context:
- procyanidin inhibits the reaction [bisphenol A results in increased expression of BAX protein] (PMID 39117098)
- procyanidin inhibits the reaction [bisphenol A results in decreased expression of BCL2 protein] (PMID 39117098)
- 2-(1,3-benzodioxol-5-yl)-N-(5-methyl-4-(1-(2-methylbenzoyl)-2,3-dihydroindol-5-yl)-1,3-thiazol-2-yl)acetamide inhibits the reaction [procyanidin inhibits the reaction [bisphenol A results in decreased expression of CAT mRNA]] (PMID 39117098)
- procyanidin inhibits the reaction [bisphenol A results in decreased expression of CAT mRNA] (PMID 39117098)
- 2-(1,3-benzodioxol-5-yl)-N-(5-methyl-4-(1-(2-methylbenzoyl)-2,3-dihydroindol-5-yl)-1,3-thiazol-2-yl)acetamide inhibits the reaction [procyanidin inhibits the reaction [bisphenol A results in decreased expression of GCLC mRNA]] (PMID 39117098)
- procyanidin inhibits the reaction [bisphenol A results in decreased expression of GCLC mRNA] (PMID 39117098)
- 2-(1,3-benzodioxol-5-yl)-N-(5-methyl-4-(1-(2-methylbenzoyl)-2,3-dihydroindol-5-yl)-1,3-thiazol-2-yl)acetamide inhibits the reaction [procyanidin inhibits the reaction [bisphenol A results in decreased expression of GCLM mRNA]] (PMID 39117098)
- procyanidin inhibits the reaction [bisphenol A results in decreased expression of GCLM mRNA] (PMID 39117098)
- 2-(1,3-benzodioxol-5-yl)-N-(5-methyl-4-(1-(2-methylbenzoyl)-2,3-dihydroindol-5-yl)-1,3-thiazol-2-yl)acetamide inhibits the reaction [procyanidin inhibits the reaction [bisphenol A results in decreased expression of GPX1 mRNA]] (PMID 39117098)
- procyanidin inhibits the reaction [bisphenol A results in decreased expression of GPX1 mRNA] (PMID 39117098)
- 2-(1,3-benzodioxol-5-yl)-N-(5-methyl-4-(1-(2-methylbenzoyl)-2,3-dihydroindol-5-yl)-1,3-thiazol-2-yl)acetamide inhibits the reaction [procyanidin inhibits the reaction [bisphenol A results in decreased expression of HMOX1 mRNA]] (PMID 39117098)
- procyanidin inhibits the reaction [bisphenol A results in decreased expression of HMOX1 mRNA] (PMID 39117098)
- procyanidin inhibits the reaction [bisphenol A results in decreased expression of HMOX1 protein] (PMID 39117098)
- 2-(1,3-benzodioxol-5-yl)-N-(5-methyl-4-(1-(2-methylbenzoyl)-2,3-dihydroindol-5-yl)-1,3-thiazol-2-yl)acetamide inhibits the reaction [procyanidin inhibits the reaction [bisphenol A results in decreased expression of NFE2L2 mRNA]] (PMID 39117098)
- procyanidin inhibits the reaction [bisphenol A results in decreased expression of and results in decreased localization of NFE2L2 protein] (PMID 39117098)
- procyanidin inhibits the reaction [bisphenol A results in decreased expression of NFE2L2 mRNA] (PMID 39117098)
- 2-(1,3-benzodioxol-5-yl)-N-(5-methyl-4-(1-(2-methylbenzoyl)-2,3-dihydroindol-5-yl)-1,3-thiazol-2-yl)acetamide inhibits the reaction [procyanidin inhibits the reaction [bisphenol A results in decreased expression of NQO1 mRNA]] (PMID 39117098)
- procyanidin inhibits the reaction [bisphenol A results in decreased expression of NQO1 mRNA] (PMID 39117098)
- procyanidin inhibits the reaction [bisphenol A results in decreased expression of NQO1 protein] (PMID 39117098)
- 2-(1,3-benzodioxol-5-yl)-N-(5-methyl-4-(1-(2-methylbenzoyl)-2,3-dihydroindol-5-yl)-1,3-thiazol-2-yl)acetamide inhibits the reaction [procyanidin inhibits the reaction [bisphenol A results in decreased expression of SOD1 mRNA]] (PMID 39117098)
- procyanidin inhibits the reaction [bisphenol A results in decreased expression of SOD1 mRNA] (PMID 39117098)
- procyanidin inhibits the reaction [bisphenol A results in decreased expression of SOD2 protein] (PMID 39117098)

Effects on cell and tissue processes:
- 2-(1,3-benzodioxol-5-yl)-N-(5-methyl-4-(1-(2-methylbenzoyl)-2,3-dihydroindol-5-yl)-1,3-thiazol-2-yl)acetamide inhibits the reaction [procyanidin inhibits the reaction [bisphenol A results in increased lactate dehydrogenase activity]], in Testis, Leydig Cells, Cell Line (PMID 39117098)
- procyanidin inhibits the reaction [bisphenol A results in increased lactate dehydrogenase activity], in Testis, Leydig Cells, Cell Line (PMID 39117098)
- 2-(1,3-benzodioxol-5-yl)-N-(5-methyl-4-(1-(2-methylbenzoyl)-2,3-dihydroindol-5-yl)-1,3-thiazol-2-yl)acetamide inhibits the reaction [procyanidin inhibits the reaction [bisphenol A results in increased negative regulation of catalase activity]], in Testis, Leydig Cells, Cell Line (PMID 39117098)
- procyanidin inhibits the reaction [bisphenol A results in increased negative regulation of catalase activity], in Testis, Leydig Cells, Cell Line (PMID 39117098)
- 2-(1,3-benzodioxol-5-yl)-N-(5-methyl-4-(1-(2-methylbenzoyl)-2,3-dihydroindol-5-yl)-1,3-thiazol-2-yl)acetamide inhibits the reaction [procyanidin inhibits the reaction [bisphenol A results in increased negative regulation of superoxide dismutase activity]], in Testis, Leydig Cells, Cell Line (PMID 39117098)
- procyanidin inhibits the reaction [bisphenol A results in increased negative regulation of superoxide dismutase activity], in Testis, Leydig Cells, Cell Line (PMID 39117098)
- 2-(1,3-benzodioxol-5-yl)-N-(5-methyl-4-(1-(2-methylbenzoyl)-2,3-dihydroindol-5-yl)-1,3-thiazol-2-yl)acetamide inhibits the reaction [procyanidin inhibits the reaction [bisphenol A results in increased positive regulation of apoptotic process]], in Testis, Leydig Cells, Cell Line (PMID 39117098)
- procyanidin inhibits the reaction [bisphenol A results in increased positive regulation of apoptotic process], in Testis, Leydig Cells, Cell Line (PMID 39117098)
- 2-(1,3-benzodioxol-5-yl)-N-(5-methyl-4-(1-(2-methylbenzoyl)-2,3-dihydroindol-5-yl)-1,3-thiazol-2-yl)acetamide inhibits the reaction [procyanidin inhibits the reaction [bisphenol A results in increased positive regulation of lipid catabolic process]], in Testis, Leydig Cells, Cell Line (PMID 39117098)
- procyanidin inhibits the reaction [bisphenol A results in increased positive regulation of lipid catabolic process], in Testis, Leydig Cells, Cell Line (PMID 39117098)
- 2-(1,3-benzodioxol-5-yl)-N-(5-methyl-4-(1-(2-methylbenzoyl)-2,3-dihydroindol-5-yl)-1,3-thiazol-2-yl)acetamide inhibits the reaction [procyanidin inhibits the reaction [bisphenol A results in increased positive regulation of reactive oxygen species biosynthetic process]], in Testis, Leydig Cells, Cell Line (PMID 39117098)
- procyanidin inhibits the reaction [bisphenol A results in increased positive regulation of reactive oxygen species biosynthetic process], in Testis, Leydig Cells, Cell Line (PMID 39117098)
